Organism: Mycobacterium leprae (strain TN)

Sub-pathway: 1-deoxy-D-xylulose 5-phosphate from D-glyceraldehyde 3-phosphate and pyruvate
Step 1 of 1: 1-deoxy-D-xylulose-5-phosphate synthase, gene dxs (ML1038), UniProt Q50000, EC 2.2.1.7
  D-glyceraldehyde 3-phosphate + pyruvate + H(+) = 1-deoxy-D-xylulose 5-phosphate + CO2 [RHEA:12605]
  Cofactors: Mg(2+), thiamine diphosphate
  Evidence for the pathway: by sequence model

Pathway: 1-deoxy-D-xylulose 5-phosphate biosynthesis (metabolic intermediate biosynthesis) in Mycobacterium leprae (strain TN).
